MNXR109424: resorcinol,NADPH:oxogen oxidoreductase (2-hydroxylating)

Reaction: H(+) + resorcinol + O2 + NADPH = NADP(+) + benzene-1,2,4-triol + H2O
Mass and charge balanced.
Compounds:
- H(+) (MNXM1; mnx:PROTON), H, charge 1, SMILES [H+]
- resorcinol (MNXM4101; chebi:27810), C6H6O2, charge 0, SMILES OC1=CC=CC(O)=C1
- O2 (MNXM735438; chebi:15379), O2, charge 0, SMILES O=O
- NADPH (MNXM738702; chebi:57783), C21H26N7O17P3, charge -4, SMILES NC(=O)C1=CN([C@@H]2O[C@H](COP(=O)([O-])OP(=O)([O-])OC[C@H]3O[C@@H](N4C=NC5=C4N=CN=C5N)[C@H](OP(=O)([O-])[O-])[C@@H]3O)[C@@H](O)[C@H]2O)C=CC1
- NADP(+) (MNXM5; chebi:58349), C21H25N7O17P3, charge -3, SMILES NC(=O)C1=CC=C[N+]([C@@H]2O[C@H](COP(=O)([O-])OP(=O)([O-])OC[C@H]3O[C@@H](N4C=NC5=C4N=CN=C5N)[C@H](OP(=O)([O-])[O-])[C@@H]3O)[C@@H](O)[C@H]2O)=C1
- benzene-1,2,4-triol (MNXM722; chebi:16971), C6H6O3, charge 0, SMILES OC1=CC=C(O)C(O)=C1
- H2O (WATER; mnx:WATER), H2O, charge 0, SMILES [H]O[H]
EC numbers: 1.14.13.219 (resorcinol 4-hydroxylase (NADPH)); 1.14.13.7 (phenol 2-monooxygenase (NADPH))

The same reaction in each source database:
- KEGG R05249 (resorcinol,NADPH:oxogen oxidoreductase (2-hydroxylating)): Resorcinol + Oxygen + NADPH + H+ <=> Benzene-1,2,4-triol + NADP+ + H2O
- MetaCyc RXN-17557: resorcinol + NADPH + dioxygen + H+ => hydroxyquinol + NADP+ + H2O
- Rhea 48828: resorcinol + NADPH + O2 + H(+) = benzene-1,2,4-triol + NADP(+) + H2O
- ModelSEED rxn03563 (Resorcinol,NADPH:oxogen oxidoreductase (2-hydroxylating); R05249): NADPH + O2 + H+ + Resorcin = H2O + NADP + Hydroxyquinol
